Schematic diagram showing the role of Sulfatase-1 in inhibiting mesothelin expression in Carcinogenesis
Sulfatase-1 knockdown promotes in vitro and in vivo aggressive behavior of murine hepatocarcinoma Hca-P cells through up-regulation of mesothelin. Salma Abdi Mahmoud, et al. J Cell Commun Signal. 2018 Sep;12(3):603-613. PMC6039345, Fig. 6

A schematic diagram showing the role of Sulfatase-1 in inhibiting mesothelin expression in Carcinogenesis. Desulfation action of sulfatase-1 on heparin sulfate proteoglycan (HSPG) leads to the inhibition of formation of HSPG-Wnt/β-catenin-Msln complex. This action will inhibits the activation of Msln and leads to inhibition of the signaling pathway involved in cell proliferation, migration, invasion, lymphatic metastasis and cell survival

Candidate Homo sapiens genes, from OCR of the figure and alias matching: MSLN, GPI, STAT3
